Regulon: T-box(Ala) regulon
Species: Streptococcus pyogenes M1 GAS
Database: RegPrecise 3
Biological process: Amino acid metabolism
Effector: Ala-tRNA
Regulator family: RF00230
Regulog: T-box(Ala) - Streptococcaceae
Regulator type: RNA regulatory element
Size: 1 genes in 1 operons
Method: comparative genomics reconstruction; positions are relative to the first gene's start codon

Regulated operons:
- alaS. Element: TAATTTAGTTAAGAA... at -347 (score 52.5). Genes: alaS (SPy1389): Alanyl-tRNA synthetase (EC 6.1.1.7).
